(E)-beta-farnesene biosynthetic gene cluster (FunBGCs FBGC00446)

Organism: Metarhizium brunneum ARSEF 3297
Core enzymes: TC (Tri5)

Genes, in cluster order
- Mbr3882 (MBR_03882; XP_014546729.1; 331 aa, +): terpene synthase Mbr3882

References: PMID 31239482, doi:10.1038/s41598-019-45532-1